MNXR146092: Polyamine oxidase

Reaction: N(1)-acetylspermidine (MNXM501) + H2O2 (MNXM732620) + 3-aminopropanal (MNXM736082) = N(1)-acetylspermine (MNXM600) + O2 (MNXM735438) + H2O (WATER)
Mass and charge balanced.
EC numbers: 1.5.3.11 (Transferred entry: 1.5.3.13, 1.5.3.14, 1.5.3.15, 1.5.3.16 and 1.5.3.17); 1.5.3.13 (N(1)-acetylpolyamine oxidase); 1.5.3.16 (spermine oxidase); 1.5.3.17 (non-specific polyamine oxidase)

The same reaction in each source database:
- MetaCyc POLYAMINE-OXIDASE-RXN (Polyamine oxidase): N1-acetylspermine + dioxygen + H2O => N1-acetylspermidine + 3-aminopropanal + hydrogen peroxide
- Rhea 16133: N(1)-acetylspermine + O2 + H2O = N(1)-acetylspermidine + 3-aminopropanal + H2O2
- ModelSEED rxn02752 (N1-acetylspermine:oxygen oxidoreductase (3-acetamidopropanal-forming); AtPAO3; Fms1; N1-Acetylspermidine:oxygen oxidoreductase (deaminating); Polyamine oxidase; R03899; non-specific polyamine oxidase; polyamine oxidase (ambiguous); polyamine:oxygen oxidoreductase (3-aminopropanal or 3-acetamidopropanal-forming)): H2O + O2 + N1-Acetylspermine = H2O2 + N1-Acetylspermidine + 3-Aminopropanal
- ModelSEED rxn20599 (Polyamine oxidase; AtPAO3; Fms1; N1-Acetylspermidine:oxygen oxidoreductase (deaminating); N1-acetylspermine:oxygen oxidoreductase (3-acetamidopropanal-forming); POLYAMINE-OXIDASE-RXN.c; non-specific polyamine oxidase; polyamine oxidase (ambiguous); polyamine:oxygen oxidoreductase (3-aminopropanal or 3-acetamidopropanal-forming)): H2O + O2 + N1-Acetylspermine = H2O2 + N1-Acetylspermidine + 3-Aminopropanal
- ModelSEED rxn20600 (Polyamine oxidase; AtPAO3; Fms1; N1-Acetylspermidine:oxygen oxidoreductase (deaminating); N1-acetylspermine:oxygen oxidoreductase (3-acetamidopropanal-forming); POLYAMINE-OXIDASE-RXN.x; non-specific polyamine oxidase; polyamine oxidase (ambiguous); polyamine:oxygen oxidoreductase (3-aminopropanal or 3-acetamidopropanal-forming)): H2O + O2 + N1-Acetylspermine = H2O2 + N1-Acetylspermidine + 3-Aminopropanal
- ModelSEED rxn30748 (POLYAMINE-OXIDASE-RXN; AtPAO3; Fms1; N1-Acetylspermidine:oxygen oxidoreductase (deaminating); N1-acetylspermine:oxygen oxidoreductase (3-acetamidopropanal-forming); Polyamine oxidase; non-specific polyamine oxidase; polyamine oxidase (ambiguous); polyamine:oxygen oxidoreductase (3-aminopropanal or 3-acetamidopropanal-forming); reac_567): H2O + O2 + N1-Acetylspermine = H2O2 + N1-Acetylspermidine + 3-Aminopropanal
